Caption: Pathway for the synthesis of ganglioside GM2 from GM3 by GalNAc-T. GalNAc-T adds a beta-linked N-acetylgalactosamine residue to the galactose of GM3 to form GM2, a key step required for the synthesis of complex gangliosides, GM2, GM1, and GD1a. Antisense targeting of the GalNAc-T gene reduces GD1a content, while increasing GM3 content [].
Paper: Ganglioside GM3 Is Antiangiogenic in Malignant Brain Cancer. Thomas N. Seyfried, et al. J Oncol. 2010;2010:961243. PMC2904445, F2
Pathway figure: Pathway for the synthesis of ganglioside GM2 from GM3 by GalNAc-T
